Sensor protein rstB (rstB, b1609, UniProt P18392)

Organism: Escherichia coli K-12 MG1655
EC: 2.7.13.3
Location: Cell inner membrane; Multi-pass membrane protein
General function: Signal transduction mechanisms
Specific function: Member of the two-component regulatory system rstB/rstA. RstB functions as a membrane-associated protein kinase that phosphorylates rstA (Potential)

Metabolites:
Adenosine triphosphate; ADP

Gene Ontology:
Component: cell part; integral to membrane; intrinsic to membrane; membrane; membrane part
Function: adenyl nucleotide binding; adenyl ribonucleotide binding; ATP binding; binding; catalytic activity; kinase activity; molecular transducer activity; nucleoside binding; protein histidine kinase activity; protein kinase activity; purine nucleoside binding; signal transducer activity; transferase activity; transferase activity, transferring phosphorus-containing groups; two-component sensor activity
Process: biological regulation; cellular metabolic process; metabolic process; peptidyl-histidine phosphorylation; phosphate metabolic process; phosphorus metabolic process; phosphorylation; protein amino acid phosphorylation; regulation of biological process; regulation of cellular process; signal transduction

References:
PMID 9097039, PMID 9278503, PMID 15919996, PMID 16738553, PMID 2646639, PMID 12813061, PMID 1495392, PMID 1925016